EC 3.1.3.11: fructose-bisphosphatase (BRENDA) (part 5 of 17)
Names used in Homo sapiens: FBPase [Gizak 2008, Visinoni 2008, Dang 2008, Tsukada 2009, Gizak 2009, Hebeisen 2011, Dang 2010, Dang 2011, Visinoni 2012, Ruf 2016, Barciszewski 2016, Topaz 2019a, Bie 2015, Han 2016]; fructose 1,6-bisphosphatase (liver isoenzyme) [Gizak 2008]; fructose 1,6-bisphosphatase (muscle isoenzyme) [Gizak 2008]; fructose 1,6-bisphosphatase [Visinoni 2008, Kepka 2008, Kebede 2008, Dang 2008, Tsukada 2009, Gizak 2009, Topaz 2019a]; M-fructose 1,6-bisphosphatase [Bigl 2008]; FBP-1 [Kepka 2008, Visinoni 2012]; huFBPase [Kebede 2008]; fructose-1,6-bisphosphatase [Hebeisen 2011, Dang 2010, Dang 2011, Ruf 2016, Barciszewski 2016, Li 2016, Bie 2015, Han 2016]; FBP2 [Pirog 2014, Barciszewski 2016]; FBP1 [Ruf 2016, Li 2016, Topaz 2019a]; FBPase 1 [Ruf 2016]

Protein in Sus scrofa: studied in [Villeret 1995a, Mendicino 1975, Benkovic 1981, Marcus 1982b, Kurbanov 1998, Villeret 1995b, Burton 1993, Zhang 1996, Reyes 1992, Shyur 1997, Zhang 2000, Nelson 2002, Jang 2003, Kelley-Loughnane 2001, Gizak 2005, Asenjo 2014]; FBP1 (P00636) [Shyur 1996, Choe 2000, Kelley-Loughnane 2002, Verhees 2002, Nelson 2000, Nelson 2004, Ludwig 2007, Hines 2007c, Heng 2009, Topaz 2019a, Topaz 2019b]; FBP1 (P00636) (isoform FBP1) [Gao 2013]
Reaction and mechanism in Sus scrofa: D-fructose 1,6-bisphosphate + H2O = D-fructose 6-phosphate + phosphate (loop 52-72 is an essential element in the allosteric mechanism of enzyme) [Nelson 2000]
Natural substrates and products in Sus scrofa: D-fructose 1,6-diphosphate + H2O -> D-fructose 6-phosphate + phosphate (enzyme is usually regarded as a regulatory enzyme of gluconeogenesis) [Choe 2000]; D-fructose 1,6-bisphosphate + H2O -> D-fructose 6-phosphate + phosphate (enzyme is usually regarded as a regulatory enzyme of gluconeogenesis) [Nelson 2000, Kelley-Loughnane 2001]; D-fructose 1,6-bisphosphate + H2O -> D-fructose 6-phosphate + phosphate [Topaz 2019a]; D-fructose 1,6-bisphosphate + H2O <=> D-fructose 6-phosphate + phosphate [Topaz 2019b]
Substrates and products in Sus scrofa: D-fructose 1,6-diphosphate + H2O -> D-fructose 6-phosphate + phosphate [Villeret 1995a, Mendicino 1975, Benkovic 1981, Marcus 1982b, Kurbanov 1998, Villeret 1995b, Burton 1993, Zhang 1996, Reyes 1992, Shyur 1996, Shyur 1997, Choe 2000]; D-fructose 1,6-bisphosphate + H2O -> D-fructose 6-phosphate + phosphate [Nelson 2000, Kelley-Loughnane 2001, Nelson 2004, Ludwig 2007, Heng 2009, Asenjo 2014]; binding of the first substrate molecule, in one dimer of the enzyme, produces a conformational change at the other dimer, reducing the substrate affinity and catalytic activity of its subunits [Asenjo 2014]
Metals and ions in Sus scrofa: K+ (KCl, required) [Mendicino 1975]; Mg2+ (required) [Mendicino 1975, Choe 2000]; K+ (activates) [Villeret 1995b, Zhang 1996]; Tl+ (activates) [Villeret 1995b]; K+ (Km: 17 mM) [Zhang 1996]; monovalent cations activate by helping the Arg 276 residue "deshield" the partial negative charge on the 1-phosphoryl group of the substrate so that nucleophilic attack on the 1-phosphorus atom is facilitated [Zhang 1996]; Zn2+ [Choe 2000]; Mg2+ (required, KM of 0.34 mM) [Kelley-Loughnane 2002]; K+ [Nelson 2000]; Mg2+ [Nelson 2000]; Mg2+ (activates, required for activity, Ka values for wild-type and mutant enzymes, kinetics, overview) [Topaz 2019a]; Mn2+ (activates) [Topaz 2019a]
Activators (+) in Sus scrofa: Cys (required) [Mendicino 1975]
Inhibitors (-) in Sus scrofa: AMP (structural aspects of the allosteric inhibition) [Villeret 1995a]; AMP [Mendicino 1975, Kelley-Loughnane 2002, Ludwig 2007, Hines 2007c, Topaz 2019b]; fructose 1,6-diphosphate (at high concentrations) [Mendicino 1975]; Li+ [Villeret 1995b]; AMP (noncompetitive) [Burton 1993]; Li+ (linear competitive inhibitor) [Zhang 1996]; AMP (uptake of 1 M of NEM per mol of subunit is accompanied by a loss of sensitivity towards AMP. K+ induces a conformational change on the enzyme derivative which hinders AMP interaction with the protein) [Reyes 1992]; AMP (allosteric inhibitor) [Choe 2000, Topaz 2019a]; D-fructose 2,6-bisphosphate [Kelley-Loughnane 2002, Nelson 2004, Ludwig 2007]; AMP (kinetic mechanism) [Nelson 2000]; D-fructose-2,6-bisphosphate (kinetic mechanism) [Nelson 2000]; AMP (comparison of inhibition of homotetramer and hybrid tetramers) [Nelson 2002]; D-fructose-2,6-bisphosphate (two pathways of allosteric inhibition are possible) [Nelson 2002]; AMP (study of allosteric inhibition, two classes of binding sites with two distinct affinities for AMP are possible) [Kelley-Loughnane 2001]; AMP (wild-type, 50% inhibition at 0.0016 mM, mutant E97A, 50% inhibition at 0.0038 mM, mutant D118A, 50% inhibition at 0.0069 mM, mutant D121A, 50% inhibition at 0.0074 mM) [Nelson 2004]; fructose 2,6-bisphosphate (global conformational change in porcine FBPase induced by fructose 2,6-bisphosphate in the absence of AMP) [Hines 2007c]; 2-(2-(phenylamino)thiazol-4-yl)phenol [Heng 2009]; 2-(4-(4-hydroxyphenyl)thiazol-2-ylamino)phenol [Heng 2009]; 2-(4-phenylthiazol-2-ylamino)phenol [Heng 2009]; 3-(4-(4-hydroxyphenyl)thiazol-2-ylamino)benzenesulfonamide [Heng 2009]; 3-(4-(4-hydroxyphenyl)thiazol-2-ylamino)phenol [Heng 2009]; 3-(4-phenylthiazol-2-ylamino)benzenesulfonamide [Heng 2009]; 3-(4-phenylthiazol-2-ylamino)phenol [Heng 2009]; 4-(2-(2-hydroxyphenylamino)thiazol-4-yl)benzene-1,3-diol [Heng 2009]; 4-(2-(3-hydroxyphenylamino)thiazol-4-yl)benzene-1,3-diol [Heng 2009]; 4-(2-(3-nitrophenylamino)thiazol-4-yl)phenol [Heng 2009]; 4-(2-(4-hydroxyphenylamino)thiazol-4-yl)benzene-1,3-diol [Heng 2009]; 4-(2-(4-nitrophenylamino)thiazol-4-yl)phenol [Heng 2009]; 4-(2-(phenylamino)thiazol-4-yl)benzene-1,3-diol [Heng 2009]; 4-(4-(2,4-dihydroxyphenyl)thiazol-2-ylamino)benzenesulfonamide [Heng 2009]; 4-(4-(4-hydroxyphenyl)thiazol-2-ylamino)benzenesulfonamide [Heng 2009]; 4-(4-(4-hydroxyphenyl)thiazol-2-ylamino)phenol [Heng 2009]; 4-(4-phenylthiazol-2-ylamino)benzenesulfonamide [Heng 2009]
Inhibitors (-) in Sus scrofa: 4-(4-phenylthiazol-2-ylamino)phenol [Heng 2009]; N,4-diphenylthiazol-2-amine [Heng 2009]; D-fructose 2,6-bisphosphate (the binding of fructose 1,6-bisphosphate induces the appearance of catalytic sites with lower affinity for substrate and lower catalytic activity. The inhibitor, fructose 1,6-bisphosphate, competes with the substrate for the high-affinity sites. Binding of substrate to the low-affinity sites acts as a stapler that prevents dissociation of the tetramer and hence exchange of subunits, and results in substrate inhibition) [Asenjo 2014]; (4-[3-(6,7-diethoxy-quinazolin-4-ylamino)-phenyl]-thiazol-2-yl)-methanol (i.e. PFE, allosteric inhibitor, residue L56 coordinates the (4-[3-(6,7-diethoxy-quinazolin-4-ylamino)-phenyl]-thiazol-2-yl)-methanol (PFE) inhibitor ligand, as does residue L73, both of which exhibit hydrophobic interactions with the ligand in the PFE-binding site. In addition, L73 and L56 are part of a network that leads from the allosteric binding site to the active site of the enzyme. This hydrophobic network, also involving residues V48 and L120 may stabilize previously described hydrogen bonding networks including residues R49, S169, and D127, shown in the network, leading to the active site where the metal binds D121, D118, and E280. The M177 and Y164 interfacial residues are positioned between the AMP-binding site and active sites) [Topaz 2019a]; D-fructose 2,6-bisphosphate (a natural heterotropic inhibitor) [Topaz 2019a]; the FBPase pig kidney tetramer overlay of human and pig kidney (PDB IDs 1FTA and 1KZ8, respectively) show nearly identical orientation and conformation in the active site, AMP allosteric binding site, and inhibitor (4-[3-(6,7-diethoxy-quinazolin-4-ylamino)-phenyl]-thiazol-2-yl)-methanol allosteric binding site architecture [Topaz 2019a]; fructose 2,6-bisphosphate [Topaz 2019b]
Ki in Sus scrofa: 0.000065 mM for D-fructose 2,6-bisphosphate (pH 7.5, 30°C) [Kelley-Loughnane 2002]; 0.000123 mM for D-fructose 2,6-bisphosphate (pH 7.5, wild-type enzyme) [Nelson 2000]; 0.00037 mM for D-fructose 2,6-bisphosphate (pH 7.5, mutant K50P/Y57W) [Nelson 2000]; 0.0023 mM for D-fructose 2,6-bisphosphate (pH 7.5, mutant K50P) [Nelson 2000]; 0.0034 mM for D-fructose 2,6-bisphosphate (pH 7.5, mutant A51P) [Nelson 2000]; 0.00012 mM for D-fructose-2,6-bisphosphate (pH 7.5, 22°C, wild-type enzyme) [Nelson 2002]; 0.00011 mM for D-fructose 2,6-bisphosphate (wild-type, E-tagged, pH 7.5) [Nelson 2004]; 0.00012 mM for D-fructose 2,6-bisphosphate (wild-type, pH 7.5) [Nelson 2004]; 0.00016 mM for D-fructose 2,6-bisphosphate (mutant E97A, E-tagged, pH 7.5) [Nelson 2004]; 0.00017 mM for D-fructose 2,6-bisphosphate (mutant D118A, E-tagged, pH 7.5) [Nelson 2004]; 0.00061 mM for D-fructose 2,6-bisphosphate (mutant D121A, E-tagged, pH 7.5) [Nelson 2004]; 0.00015 mM for D-fructose 2,6-bisphosphate (pH 7.5, 37°C, recombinant mutant Y164A) [Topaz 2019a]; 0.00017 mM for D-fructose 2,6-bisphosphate (pH 7.5, 37°C, recombinant mutant M177A) [Topaz 2019a]; 0.00024 mM for D-fructose 2,6-bisphosphate (pH 7.5, 37°C, recombinant mutant K112A) [Topaz 2019a]; 0.00025 mM for D-fructose 2,6-bisphosphate (pH 7.5, 37°C, recombinant wild-type enzyme) [Topaz 2019a]; 0.00025 mM for D-fructose 2,6-bisphosphate (pH 7.5, 37°C, recombinant mutant Y113A) [Topaz 2019a]; 0.00125 mM for D-fructose 2,6-bisphosphate (pH 7.5, 37°C, recombinant mutant L56A) [Topaz 2019a]; 0.00135 mM for D-fructose 2,6-bisphosphate (pH 7.5, 37°C, recombinant mutant L73A) [Topaz 2019a]; 0.0015 mM for D-fructose 2,6-bisphosphate (pH 7.5, 37°C, recombinant mutant M248D) [Topaz 2019a]; 0.00015 mM for fructose 2,6-bisphosphate (mutant enzyme Y164A, pH 7.5, 37°C) [Topaz 2019b]; 0.00017 mM for fructose 2,6-bisphosphate (mutant enzyme M177A, pH 7.5, 37°C) [Topaz 2019b]; 0.00024 mM for fructose 2,6-bisphosphate (mutant enzyme K112A, pH 7.5, 37°C) [Topaz 2019b]; 0.00025 mM for fructose 2,6-bisphosphate (mutant enzyme Y113A, pH 7.5, 37°C) [Topaz 2019b]; 0.00025 mM for fructose 2,6-bisphosphate (wild-type enzyme, pH 7.5, 37°C) [Topaz 2019b]; 0.00125 mM for fructose 2,6-bisphosphate (mutant enzyme L56A, pH 7.5, 37°C) [Topaz 2019b]; 0.00135 mM for fructose 2,6-bisphosphate (mutant enzyme L73A, pH 7.5, 37°C) [Topaz 2019b]; 0.0015 mM for fructose 2,6-bisphosphate (mutant enzyme M248D, pH 7.5, 37°C) [Topaz 2019b]
IC50 in Sus scrofa: 0.0007 mM for D-fructose 2,6-bisphosphate (30°C, pH 7.5, mutant enzyme F16W) [Ludwig 2007]; 0.0007 mM for D-fructose 2,6-bisphosphate (30°C, pH 7.5, mutant enzyme F89W) [Ludwig 2007]; 0.0009 mM for D-fructose 2,6-bisphosphate (30°C, pH 7.5, nonrecombinant enzyme) [Ludwig 2007]; 0.001 mM for D-fructose 2,6-bisphosphate (30°C, pH 7.5, recombinant wild-type enzyme) [Ludwig 2007]; 0.0016 mM for D-fructose 2,6-bisphosphate (30°C, pH 7.5, mutant enzyme F219W) [Ludwig 2007]; 0.0019 mM for D-fructose 2,6-bisphosphate (30°C, pH 7.5, mutant enzyme F232W) [Ludwig 2007]; 0.0031 mM for AMP (30°C, pH 7.5, mutant enzyme F89W) [Ludwig 2007]; 0.0034 mM for AMP (30°C, pH 7.5, mutant enzyme F219W) [Ludwig 2007]; 0.0046 mM for AMP (30°C, pH 7.5, mutant enzyme F232W) [Ludwig 2007]; 0.0057 mM for AMP (30°C, pH 7.5, mutant enzyme F16W) [Ludwig 2007]; 0.0071 mM for AMP (30°C, pH 7.5, recombinant wild-type enzyme) [Ludwig 2007]; 0.0102 mM for AMP (30°C, pH 7.5, nonrecombinant enzyme) [Ludwig 2007]; 0.006 mM for 4-(2-(3-hydroxyphenylamino)thiazol-4-yl)benzene-1,3-diol [Heng 2009]; 0.011 mM for 4-(2-(4-hydroxyphenylamino)thiazol-4-yl)benzene-1,3-diol [Heng 2009]; 0.013 mM for 3-(4-(4-hydroxyphenyl)thiazol-2-ylamino)phenol [Heng 2009]; 0.015 mM for 2-(4-(4-hydroxyphenyl)thiazol-2-ylamino)phenol [Heng 2009]; 0.02 mM for 4-(2-(2-hydroxyphenylamino)thiazol-4-yl)benzene-1,3-diol [Heng 2009]; 0.032 mM for 4-(4-(4-hydroxyphenyl)thiazol-2-ylamino)benzenesulfonamide [Heng 2009]; 0.035 mM for 3-(4-phenylthiazol-2-ylamino)phenol [Heng 2009]; 0.048 mM for 4-(4-(4-hydroxyphenyl)thiazol-2-ylamino)phenol [Heng 2009]; 0.048 mM for 4-(2-(3-nitrophenylamino)thiazol-4-yl)phenol [Heng 2009]; 0.05 mM for 3-(4-(4-hydroxyphenyl)thiazol-2-ylamino)benzenesulfonamide [Heng 2009]; 0.055 mM for 4-(4-(2,4-dihydroxyphenyl)thiazol-2-ylamino)benzenesulfonamide [Heng 2009]; 0.104 mM for 3-(4-phenylthiazol-2-ylamino)benzenesulfonamide [Heng 2009]; 0.119 mM for 2-(2-(phenylamino)thiazol-4-yl)phenol [Heng 2009]; 0.124 mM for 4-(4-phenylthiazol-2-ylamino)phenol [Heng 2009]; 0.145 mM for 4-(4-phenylthiazol-2-ylamino)benzenesulfonamide [Heng 2009]; 0.246 mM for 4-(2-(4-nitrophenylamino)thiazol-4-yl)phenol [Heng 2009]; 0.27 mM for 2-(4-phenylthiazol-2-ylamino)phenol [Heng 2009]; 0.318 mM for N,4-diphenylthiazol-2-amine [Heng 2009]; 0.343 mM for 4-(2-(phenylamino)thiazol-4-yl)benzene-1,3-diol [Heng 2009]; 2.5 mM for N,4-diphenylthiazol-2-amine [Heng 2009]; 0.00062-0.00075 mM for D-fructose 2,6-bisphosphate (pH 7.5, 37°C, recombinant mutant M177A) [Topaz 2019a]
IC50 in Sus scrofa: 0.00095 mM for D-fructose 2,6-bisphosphate (pH 7.5, 37°C, recombinant mutant Y164A) [Topaz 2019a]; 0.0015 mM for D-fructose 2,6-bisphosphate (pH 7.5, 37°C, recombinant wild-type enzyme) [Topaz 2019a]; 0.0015 mM for D-fructose 2,6-bisphosphate (pH 7.5, 37°C, recombinant mutant K112A) [Topaz 2019a]; 0.0017-0.0018 mM for D-fructose 2,6-bisphosphate (pH 7.5, 37°C, recombinant mutant Y113A) [Topaz 2019a]; 0.0025-0.0035 mM for AMP (pH 7.5, 37°C, recombinant mutant Y164A) [Topaz 2019a]; 0.0035-0.0039 mM for AMP (pH 7.5, 37°C, recombinant mutant M177A) [Topaz 2019a]; 0.00695 mM for AMP (pH 7.5, 37°C, recombinant mutant L73A) [Topaz 2019a]; 0.0072 mM for AMP (pH 7.5, 37°C, recombinant mutant M248D) [Topaz 2019a]; 0.00725 mM for D-fructose 2,6-bisphosphate (pH 7.5, 37°C, recombinant mutant L73A) [Topaz 2019a]; 0.00735 mM for AMP (pH 7.5, 37°C, recombinant mutant L56A) [Topaz 2019a]; 0.0075 mM for AMP (pH 7.5, 37°C, recombinant wild-type enzyme) [Topaz 2019a]; 0.0075 mM for D-fructose 2,6-bisphosphate (pH 7.5, 37°C, recombinant mutant L56A) [Topaz 2019a]; 0.0105 mM for D-fructose 2,6-bisphosphate (pH 7.5, 37°C, recombinant mutant M248D) [Topaz 2019a]; 0.0486-0.0553 mM for AMP (pH 7.5, 37°C, recombinant mutant Y113A) [Topaz 2019a]; 0.0523-0.0685 mM for AMP (pH 7.5, 37°C, recombinant mutant K112A) [Topaz 2019a]; 0.00075 mM for fructose 2,6-bisphosphate (mutant enzyme M177A, pH 7.5, 37°C) [Topaz 2019b]; 0.00095 mM for fructose 2,6-bisphosphate (mutant enzyme Y164A, pH 7.5, 37°C) [Topaz 2019b]; 0.0015 mM for fructose 2,6-bisphosphate (wild-type enzyme, pH 7.5, 37°C) [Topaz 2019b]; 0.0015 mM for fructose 2,6-bisphosphate (mutant enzyme K112A, pH 7.5, 37°C) [Topaz 2019b]; 0.0018 mM for fructose 2,6-bisphosphate (mutant enzyme Y113A, pH 7.5, 37°C) [Topaz 2019b]; 0.0025 mM for AMP (mutant enzyme Y164A, pH 7.5, 37°C) [Topaz 2019b]; 0.0035 mM for AMP (mutant enzyme M177A, pH 7.5, 37°C) [Topaz 2019b]; 0.00695 mM for AMP (mutant enzyme L73A, pH 7.5, 37°C) [Topaz 2019b]; 0.0072 mM for AMP (mutant enzyme M248D, pH 7.5, 37°C) [Topaz 2019b]; 0.00725 mM for fructose 2,6-bisphosphate (mutant enzyme L73A, pH 7.5, 37°C) [Topaz 2019b]; 0.00735 mM for AMP (mutant enzyme L56A, pH 7.5, 37°C) [Topaz 2019b]; 0.0075 mM for AMP (wild-type enzyme, pH 7.5, 37°C) [Topaz 2019b]; 0.0075 mM for fructose 2,6-bisphosphate (mutant enzyme L56A, pH 7.5, 37°C) [Topaz 2019b]; 0.0105 mM for fructose 2,6-bisphosphate (mutant enzyme M248D, pH 7.5, 37°C) [Topaz 2019b]; 0.0486 mM for AMP (mutant enzyme Y113A, pH 7.5, 37°C) [Topaz 2019b]
IC50 in Sus scrofa: 0.0685 mM for AMP (mutant enzyme K112A, pH 7.5, 37°C) [Topaz 2019b]
KM in Sus scrofa: 0.005 mM for fructose 1,6-diphosphate [Mendicino 1975]; 0.00103 mM for fructose 1,6-diphosphate (mutant enzyme D74E, pH 8.5) [Kurbanov 1998]; 0.00131 mM for fructose 1,6-diphosphate (mutant enzyme D68E, pH 7.5) [Kurbanov 1998]; 0.00142 mM for fructose 1,6-diphosphate (mutant enzyme N64A, pH 8.5) [Kurbanov 1998]; 0.0016 mM for fructose 1,6-diphosphate (mutant enzyme K71M/K72M, pH 7.5) [Kurbanov 1998]; 0.0017 mM for fructose 1,6-diphosphate (mutant enzyme N64E, pH 8.5) [Kurbanov 1998]; 0.0022 mM for fructose 1,6-diphosphate (wild type enzyme, pH 8.5) [Kurbanov 1998]; 0.0028 mM for fructose 1,6-diphosphate (wild type enzyme, pH 7.5) [Kurbanov 1998]; 0.0028 mM for fructose 1,6-diphosphate (mutant enzyme K71A, pH 7.5) [Kurbanov 1998]; 0.00084 mM for fructose 1,6-diphosphate (mutant enzyme G191A) [Shyur 1996]; 0.00142 mM for fructose 1,6-diphosphate (mutant enzyme Q32L) [Shyur 1996]; 0.00153 mM for fructose 1,6-diphosphate (mutant enzyme K42T) [Shyur 1996]; 0.00167 mM for fructose 1,6-diphosphate (mutant enzyme K42E) [Shyur 1996]; 0.00181 mM for fructose 1,6-diphosphate (mutant enzyme I190T) [Shyur 1996]; 0.00351 mM for fructose 1,6-diphosphate (wild type enzyme) [Shyur 1996, Shyur 1997]; 0.00344 mM for fructose 1,6-diphosphate (mutant enzyme R49L) [Shyur 1997]; 0.00402 mM for fructose 1,6-diphosphate (mutant enzyme K50M) [Shyur 1997]; 0.00407 mM for fructose 1,6-diphosphate (mutant enzyme R49C) [Shyur 1997]; 0.00442 mM for fructose 1,6-diphosphate (mutant enzyme R49D) [Shyur 1997]; 0.0014 mM for D-fructose 1,6-bisphosphate (pH 7.5, 30°C) [Kelley-Loughnane 2002]; 0.0013 mM for D-fructose 1,6-bisphosphate (pH 7.5, mutant K50P/Y57W) [Nelson 2000]; 0.00175 mM for D-fructose 1,6-bisphosphate (pH 7.5, wild-type enzyme) [Nelson 2000]; 0.0021 mM for D-fructose 1,6-bisphosphate (pH 7.5, mutant K50P) [Nelson 2000]; 0.0025 mM for D-fructose 1,6-bisphosphate (pH 7.5, mutant A51P) [Nelson 2000]; 0.0018 mM for D-fructose-1,6-bisphosphate (pH 7.5, 22°C, wild-type enzyme) [Nelson 2002]; comparison of KM of wild-type and hybrid enzymes [Kelley-Loughnane 2001]; enzyme shows a mechanism of cooperativity that arises from within a single subunit [Nelson 2004]; 0.0011 mM for D-fructose 1,6-bisphosphate (mutant D121A, E-tagged, pH 7.5) [Nelson 2004]; 0.0013 mM for D-fructose 1,6-bisphosphate (mutant D118A, E-tagged, pH 7.5) [Nelson 2004]; 0.0018 mM for D-fructose 1,6-bisphosphate (wild-type, pH 7.5) [Nelson 2004]; 0.0018 mM for D-fructose 1,6-bisphosphate (mutant E97A, E-tagged, pH 7.5) [Nelson 2004]
KM in Sus scrofa: 0.0022 mM for D-fructose 1,6-bisphosphate (wild-type, E-tagged, pH 7.5) [Nelson 2004]; 0.0043 mM for D-fructose 1,6-bisphosphate (30°C, pH 7.5, mutant enzyme F89W) [Ludwig 2007]; 0.0046 mM for D-fructose 1,6-bisphosphate (30°C, pH 7.5, mutant enzyme F232W) [Ludwig 2007]; 0.0048 mM for D-fructose 1,6-bisphosphate (30°C, pH 7.5, recombinant wild-type enzyme) [Ludwig 2007]; 0.005 mM for D-fructose 1,6-bisphosphate (30°C, pH 7.5, mutant enzyme F16W) [Ludwig 2007]; 0.0059 mM for D-fructose 1,6-bisphosphate (30°C, pH 7.5, nonrecombinant enzyme) [Ludwig 2007]; 0.006 mM for D-fructose 1,6-bisphosphate (30°C, pH 7.5, mutant enzyme F219W) [Ludwig 2007]; Michaelis-Menten kinetics [Topaz 2019a]; 0.00125 mM for D-fructose 1,6-bisphosphate (pH 7.5, 37°C, recombinant mutant M248D) [Topaz 2019a]; 0.0025 mM for D-fructose 1,6-bisphosphate (pH 7.5, 37°C, recombinant mutant Y113A) [Topaz 2019a]; 0.00325 mM for D-fructose 1,6-bisphosphate (pH 7.5, 37°C, recombinant mutant K112A) [Topaz 2019a]; 0.0042-0.0048 mM for D-fructose 1,6-bisphosphate (pH 7.5, 37°C, recombinant mutant M177A) [Topaz 2019a]; 0.0048 mM for D-fructose 1,6-bisphosphate (pH 7.5, 37°C, recombinant wild-type enzyme) [Topaz 2019a]; 0.0051 mM for D-fructose 1,6-bisphosphate (pH 7.5, 37°C, recombinant mutant L73A) [Topaz 2019a]; 0.0052 mM for D-fructose 1,6-bisphosphate (pH 7.5, 37°C, recombinant mutant L56A) [Topaz 2019a]; 0.0053 mM for D-fructose 1,6-bisphosphate (pH 7.5, 37°C, recombinant mutant Y164A) [Topaz 2019a]; 0.00125 mM for D-fructose 1,6-bisphosphate (mutant enzyme M248D, pH 7.5, 37°C) [Topaz 2019b]; 0.0025 mM for D-fructose 1,6-bisphosphate (mutant enzyme Y113A, pH 7.5, 37°C) [Topaz 2019b]; 0.00325 mM for D-fructose 1,6-bisphosphate (mutant enzyme K112A, pH 7.5, 37°C) [Topaz 2019b]; 0.0042 mM for D-fructose 1,6-bisphosphate (mutant enzyme M177A, pH 7.5, 37°C) [Topaz 2019b]; 0.0048 mM for D-fructose 1,6-bisphosphate (wild-type enzyme, pH 7.5, 37°C) [Topaz 2019b]; 0.0051 mM for D-fructose 1,6-bisphosphate (mutant enzyme L73A, pH 7.5, 37°C) [Topaz 2019b]; 0.0052 mM for D-fructose 1,6-bisphosphate (mutant enzyme L56A, pH 7.5, 37°C) [Topaz 2019b]; 0.0053 mM for D-fructose 1,6-bisphosphate (mutant enzyme Y164A, pH 7.5, 37°C) [Topaz 2019b]
kcat in Sus scrofa: 0.0004 s-1 for fructose 1,6-diphosphate (mutant enzyme D74A, pH 8.5) [Kurbanov 1998]; 0.01 s-1 for fructose 1,6-diphosphate (mutant enzyme D74N, pH 8.5) [Kurbanov 1998]; 1.2 s-1 for fructose 1,6-diphosphate (mutant enzyme D74E, pH 8.5) [Kurbanov 1998]; 5.4 s-1 for fructose 1,6-diphosphate (mutant enzyme N64E, pH 8.5) [Kurbanov 1998]; 6.4 s-1 for fructose 1,6-diphosphate (mutant enzyme D68E, pH 7.5) [Kurbanov 1998]; 7.1 s-1 for fructose 1,6-diphosphate (mutant enzyme N64A, pH 8.5) [Kurbanov 1998]; 9.1 s-1 for fructose 1,6-diphosphate (wild type enzyme, pH 8.5) [Kurbanov 1998]; 16 s-1 for fructose 1,6-diphosphate (mutant enzyme K71A, pH 7.5) [Kurbanov 1998]; 21 s-1 for fructose 1,6-diphosphate (wild type enzyme, pH 7.5) [Kurbanov 1998]; 34 s-1 for fructose 1,6-diphosphate (mutant enzyme K71M/K72M, pH 7.5) [Kurbanov 1998]; 2.3 s-1 for fructose 1,6-diphosphate (mutant enzyme G191A) [Shyur 1996]; 18 s-1 for fructose 1,6-diphosphate (wild type enzyme) [Shyur 1996, Shyur 1997]; 18.3 s-1 for fructose 1,6-diphosphate (mutant enzyme K42T) [Shyur 1996]; 19.3 s-1 for fructose 1,6-diphosphate (mutant enzyme K42E) [Shyur 1996]; 21.1 s-1 for fructose 1,6-diphosphate (mutant enzyme I190T) [Shyur 1996]; 32.1 s-1 for fructose 1,6-diphosphate (mutant enzyme Q32L) [Shyur 1996]; 20.1 s-1 for fructose 1,6-diphosphate (mutant enzyme R49D) [Shyur 1997]; 22.4 s-1 for fructose 1,6-diphosphate (mutant enzyme K50M) [Shyur 1997]; 23.6 s-1 for fructose 1,6-diphosphate (mutant enzyme R49L and R49C) [Shyur 1997]; 21 s-1 for D-fructose 1,6-bisphosphate (pH 7.5, 30°C) [Kelley-Loughnane 2002]; 6.7 s-1 for D-fructose 1,6-bisphosphate (pH 7.5, mutant K50P) [Nelson 2000]; 9.2 s-1 for D-fructose 1,6-bisphosphate (pH 7.5, mutant K50P/Y57W) [Nelson 2000]; 12.4 s-1 for D-fructose 1,6-bisphosphate (pH 7.5, mutant A51P) [Nelson 2000]; 22 s-1 for D-fructose 1,6-bisphosphate (pH 7.5, wild-type enzyme) [Nelson 2000]; 22 s-1 for D-fructose-1,6-bisphosphate (pH 7.5, 22°C, wild-type enzyme) [Nelson 2002]; comparison of kcat of wild-type and hybrid enzymes [Kelley-Loughnane 2001]; 3.9 s-1 for D-fructose 1,6-bisphosphate (mutant D118A, E-tagged, pH 7.5) [Nelson 2004]; 5.3 s-1 for D-fructose 1,6-bisphosphate (mutant E97A, E-tagged, pH 7.5) [Nelson 2004]; 5.8 s-1 for D-fructose 1,6-bisphosphate (mutant D121A, E-tagged, pH 7.5) [Nelson 2004]; 22 s-1 for D-fructose 1,6-bisphosphate (wild-type, pH 7.5) [Nelson 2004]; 23 s-1 for D-fructose 1,6-bisphosphate (wild-type, E-tagged, pH 7.5) [Nelson 2004]
kcat in Sus scrofa: 14.2 s-1 for D-fructose 1,6-bisphosphate (30°C, pH 7.5, mutant enzyme F232W) [Ludwig 2007]; 18.1 s-1 for D-fructose 1,6-bisphosphate (30°C, pH 7.5, mutant enzyme F16W) [Ludwig 2007]; 18.7 s-1 for D-fructose 1,6-bisphosphate (30°C, pH 7.5, mutant enzyme F219W) [Ludwig 2007]; 19.2 s-1 for D-fructose 1,6-bisphosphate (30°C, pH 7.5, mutant enzyme F89W) [Ludwig 2007]; 19.7 s-1 for D-fructose 1,6-bisphosphate (30°C, pH 7.5, recombinant wild-type enzyme) [Ludwig 2007]; 20.7 s-1 for D-fructose 1,6-bisphosphate (30°C, pH 7.5, nonrecombinant enzyme) [Ludwig 2007]; 11.5-12.8 s-1 for D-fructose 1,6-bisphosphate (pH 7.5, 37°C, recombinant mutant M177A) [Topaz 2019a]; 13.5 s-1 for D-fructose 1,6-bisphosphate (pH 7.5, 37°C, recombinant mutant Y164A) [Topaz 2019a]; 20.5 s-1 for D-fructose 1,6-bisphosphate (pH 7.5, 37°C, recombinant wild-type enzyme) [Topaz 2019a]; 22.5 s-1 for D-fructose 1,6-bisphosphate (pH 7.5, 37°C, recombinant mutant L73A) [Topaz 2019a]; 25.6 s-1 for D-fructose 1,6-bisphosphate (pH 7.5, 37°C, recombinant mutant L56A) [Topaz 2019a]; 26.8 s-1 for D-fructose 1,6-bisphosphate (pH 7.5, 37°C, recombinant mutant K112A) [Topaz 2019a]; 27.2 s-1 for D-fructose 1,6-bisphosphate (pH 7.5, 37°C, recombinant mutant Y113A) [Topaz 2019a]; 30.5 s-1 for D-fructose 1,6-bisphosphate (pH 7.5, 37°C, recombinant mutant M248D) [Topaz 2019a]; 12.8 s-1 for D-fructose 1,6-bisphosphate (mutant enzyme M177A, pH 7.5, 37°C) [Topaz 2019b]; 13.5 s-1 for D-fructose 1,6-bisphosphate (mutant enzyme Y164A, pH 7.5, 37°C) [Topaz 2019b]; 20.5 s-1 for D-fructose 1,6-bisphosphate (wild-type enzyme, pH 7.5, 37°C) [Topaz 2019b]; 22.5 s-1 for D-fructose 1,6-bisphosphate (mutant enzyme L73A, pH 7.5, 37°C) [Topaz 2019b]; 25.6 s-1 for D-fructose 1,6-bisphosphate (mutant enzyme L56A, pH 7.5, 37°C) [Topaz 2019b]; 26.8 s-1 for D-fructose 1,6-bisphosphate (mutant enzyme K112A, pH 7.5, 37°C) [Topaz 2019b]; 27.2 s-1 for D-fructose 1,6-bisphosphate (mutant enzyme Y113A, pH 7.5, 37°C) [Topaz 2019b]; 30.5 s-1 for D-fructose 1,6-bisphosphate (mutant enzyme M248D, pH 7.5, 37°C) [Topaz 2019b]
kcat/KM in Sus scrofa: 2547 mM-1 s-1 for D-fructose 1,6-bisphosphate (pH 7.5, 37°C, recombinant mutant Y164A) [Topaz 2019a]; 2667 mM-1 s-1 for D-fructose 1,6-bisphosphate (pH 7.5, 37°C, recombinant mutant M177A) [Topaz 2019a]; 4271 mM-1 s-1 for D-fructose 1,6-bisphosphate (pH 7.5, 37°C, recombinant wild-type enzyme) [Topaz 2019a]; 4412 mM-1 s-1 for D-fructose 1,6-bisphosphate (pH 7.5, 37°C, recombinant mutant L73A) [Topaz 2019a]; 4923 mM-1 s-1 for D-fructose 1,6-bisphosphate (pH 7.5, 37°C, recombinant mutant L56A) [Topaz 2019a]; 8246 mM-1 s-1 for D-fructose 1,6-bisphosphate (pH 7.5, 37°C, recombinant mutant K112A) [Topaz 2019a]; 10880 mM-1 s-1 for D-fructose 1,6-bisphosphate (pH 7.5, 37°C, recombinant mutant Y113A) [Topaz 2019a]; 24400 mM-1 s-1 for D-fructose 1,6-bisphosphate (pH 7.5, 37°C, recombinant mutant M248D) [Topaz 2019a]
Specific activity in Sus scrofa: 48.6 µmol/min/mg [Mendicino 1975]

References:
[Villeret 1995a] Villeret, V.; Huang, S.; Zhang, Y.; Lipscomb, W.N. Structural aspects of the allosteric inhibition of fructose-1,6-bisphosphatase by AMP: the binding of both the substrate analogue 2,5-anhydro-D-glucitol 1,6-bisphosphate and catalytic metal ions monitored by X-ray crystallography (1995), Biochemistry, 34, 4307-4315.
[Mendicino 1975] Mendicino, J.; Abou-Issa, H.; Medicus, R.; Kratowich, N. Fructose-1,6-bisphosphatase, phosphofructokinase, glycogen synthetase, phosphorylase, and protein kinase from swine kidney (1975), Methods Enzymol., 42C, 375-397.
[Benkovic 1981] Benkovic, S.J.; deMaine, M.M. Mechanism of action of fructose 1,6-bisphosphatase (1981), Adv. Enzymol. Relat. Areas Mol. Biol., 53, 45-82.
[Marcus 1982b] Marcus, F.; Edelstein, I.; Reardon, I.; Heinrikson, R.L. Complete amino acid sequence of pig kidney fructose-1,6-bisphosphatase (1982), Proc. Natl. Acad. Sci. USA, 79, 7161-7165.
[Kurbanov 1998] Kurbanov, F.T.; Choe, J.; Honzatko, R.B.; Fromm, H.J. Directed mutations in the poorly defined region of porcine liver fructose-1,6-bisphosphatase significantly affect catalysis and the mechanism of AMP inhibition (1998), J. Biol. Chem., 273, 17511-17516.
[Villeret 1995b] Villeret, V.; Huang, S.; Fromm, H.J.; Lipscomb, W.N. Crystallographic evidence for the action of potassium, thallium, and lithium ions on fructose-1,6-bisphosphatase (1995), Proc. Natl. Acad. Sci. USA, 92, 8916-8920.
[Burton 1993] Burton, V.A.; Chen, M.; Ong, W.C.; Ling, T.; Fromm, H.J.; Stayton, M.M. High-level expression of porcine fructose-1,6-bisphosphatase in Escherichia coli: purification and characterization of the enzyme (1993), Biochem. Biophys. Res. Commun., 192, 511-517.
[Zhang 1996] Zhang, R.; Villeret, V.; Lipscomb, W.N.; Fromm, H.J. Kinetics and mechanism of activation and inhibition of porcine liver fructose-1,6-bisphosphatase by monovalent cations (1996), Biochemistry, 35, 3038-3043.
[Reyes 1992] Reyes, A.; Rodriguez, P.; Siebe, J.C. The interaction of monovalent cations with fructose 1,6-bisphosphatase modified by N-ethylmaleimide and its relation with AMP inhibition (1992), Biochem. Int., 26, 347-356.
[Shyur 1996] Shyur, L.F.; Aleshin, A.E.; Honzatko, R.B.; Fromm, H.J. Biochemical properties of mutant and wild-type fructose-1,6-bisphosphatases are consistent with the coupling of intra- and intersubunit conformational changes in the T- and R-state transition (1996), J. Biol. Chem., 271, 33301-33307.
[Shyur 1997] Shyur, L.F.; Poland, B.W.; Honzatko, R.B.; Fromm, H.J. Major changes in the kinetic mechanism of AMP inhibition and AMP cooperativity attends the mutation of Arg49 in fructose-1,6-bisphosphatase (1997), J. Biol. Chem., 272, 26295-26299.
[Choe 2000] Choe, J.Y.; Fromm, H.J.; Honzatko, R.B. Crystal structures of fructose 1,6-bisphosphatase: mechanism of catalysis and allosteric inhibition revealed in product complexes (2000), Biochemistry, 39, 8565-8574.
[Kelley-Loughnane 2002] Kelley-Loughnane, N.; Biolsi, S.A.; Gibson, K.M.; Lu, G.; Hehir, M.J.; Phelan, P.; Kantrowitz, E.R. Purification, kinetic studies, and homology model of Escherichia coli fructose-1,6-bisphosphatase (2002), Biochim. Biophys. Acta, 1594, 6-16.
[Zhang 2000] Zhang, F.W.; Zhao, F.K.; Xu, G.J. Molecular cloning, expression and purification of muscle fructose-1,6-bisphosphatase from Zaocys dhumnades: the role of the N-terminal sequence in AMP activation at alkaline pH (2000), Biol. Chem., 381, 561-566.
[Verhees 2002] Verhees, C.H.; Akerboom, J.; Schiltz, E.; de Vos, W.M.; van der Oost, J. Molecular and biochemical characterization of a distinct type of fructose-1,6-bisphosphatase from Pyrococcus furiosus (2002), J. Bacteriol., 184, 3401-3405.
[Nelson 2000] Nelson, S.W.; Choe, J.Y.; Honzatko, R.B.; Fromm, H.J. Mutations in the hinge of a dynamic loop broadly influence functional properties of fructose-1,6-bisphosphatase (2000), J. Biol. Chem., 275, 29986-29992.
[Nelson 2002] Nelson, S.W.; Honzatko, R.B.; Fromm, H.J. Hybrid tetramers of porcine liver fructose-1,6-bisphosphatase reveal multiple pathways of allosteric inhibition (2002), J. Biol. Chem., 277, 15539-15545.
[Jang 2003] Jang, H.K.; Lee, S.W.; Lee, Y.H.; Hahn, T.R. Purification and characterization of a recombinant pea cytoplasmic fructose-1,6-bisphosphatase (2003), Protein Expr. Purif., 28, 42-48.
[Kelley-Loughnane 2001] Kelley-Loughnane, N.; Kantrowitz, E.R. Binding of AMP to two of the four subunits of pig kidney fructose-1,6-bisphosphatase induces the allosteric transition (2001), Proteins Struct. Funct. Genet., 44, 255-261.
[Nelson 2004] Nelson, S.W.; Honzatko, R.B.; Fromm, H.J. Origin of cooperativity in the activation of fructose-1,6-bisphosphatase by Mg2+ (2004), J. Biol. Chem., 279, 18481-18487.
[Gizak 2005] Gizak, A.; Rakus, D.; Dzugaj, A. Nuclear Localization of fructose 1,6-bisphosphatase in smooth muscle cells (2005), J. Mol. Histol., 36, 243-248.
[Ludwig 2007] Ludwig, H.C.; Pardo, F.N.; Asenjo, J.L.; Maureira, M.A.; Yanez, A.J.; Slebe, J.C. Unraveling multistate unfolding of pig kidney fructose-1,6-bisphosphatase using single tryptophan mutants (2007), FEBS J., 274, 5337-5349.
[Hines 2007c] Hines, J.K.; Chen, X.; Nix, J.C.; Fromm, H.J.; Honzatko, R.B. Structures of mammalian and bacterial fructose-1,6-bisphosphatase reveal the basis for synergism in AMP/fructose 2,6-bisphosphate inhibition (2007), J. Biol. Chem., 282, 36121-36131.
[Gizak 2008] Gizak, A.; Maciaszczyk, E.; Dzugaj, A.; Eschrich, K.; Rakus, D. Evolutionary conserved N-terminal region of human muscle fructose 1,6-bisphosphatase regulates its activity and the interaction with aldolase (2008), Proteins, 72, 209-216.
[Visinoni 2008] Visinoni, S.; Fam, B.C.; Blair, A.; Rantzau, C.; Lamont, B.J.; Bouwman, R.; Watt, M.J.; Proietto, J.; Favaloro, J.M.; Andrikopoulos, S. Increased glucose production in mice overexpressing human fructose-1,6-bisphosphatase in the liver (2008), Am. J. Physiol. Endocrinol. Metab., 295, E1132-E1141.
[Bigl 2008] Bigl, M.; Jandrig, B.; Horn, L.C.; Eschrich, K. Aberrant methylation of human L- and M-fructose 1,6-bisphosphatase genes in cancer (2008), Biochem. Biophys. Res. Commun., 377, 720-724.
[Kepka 2008] Kepka, A.; Dariusz Szajda, S.; Stypu?kowska, A.; Waszkiewicz, N.; Jankowska, A.; Chojnowska, S.; Zwierz, K. Urinary fructose-1,6-bisphosphatase activity as a marker of the damage to the renal proximal tubules in children with idiopathic nephrotic syndrome (2008), Clin. Chem. Lab. Med., 46, 831-835.
[Kebede 2008] Kebede, M.; Favaloro, J.; Gunton, J.E.; Laybutt, D.R.; Shaw, M.; Wong, N.; Fam, B.C.; Aston-Mourney, K.; Rantzau, C.; Zulli, A.; Proietto, J.; Andrikopoulos, S. Fructose-1,6-bisphosphatase overexpression in pancreatic beta-cells results in reduced insulin secretion: a new mechanism for fat-induced impairment of beta-cell function (2008), Diabetes, 57, 1887-1895.
[Dang 2008] Dang, Q.; Kasibhatla, S.R.; Jiang, T.; Fan, K.; Liu, Y.; Taplin, F.; Schulz, W.; Cashion, D.K.; Reddy, K.R.; van Poelje, P.D.; Fujitaki, J.M.; Potter, S.C.; Erion, M.D. Discovery of phosphonic diamide prodrugs and their use for the oral delivery of a series of fructose 1,6-bisphosphatase inhibitors (2008), J. Med. Chem., 51, 4331-4339.
[Tsukada 2009] Tsukada, T.; Takahashi, M.; Takemoto, T.; Kanno, O.; Yamane, T.; Kawamura, S.; Nishi, T. Synthesis, SAR, and X-ray structure of tricyclic compounds as potent FBPase inhibitors (2009), Bioorg. Med. Chem. Lett., 19, 5909-5912.
[Heng 2009] Heng, S.; Gryncel, K.R.; Kantrowitz, E.R. A library of novel allosteric inhibitors against fructose 1,6-bisphosphatase (2009), Bioorg. Med. Chem., 17, 3916-3922.
[Gizak 2009] Gizak, A.; Maciaszczyk-Dziubinska, E.; Jurowicz, M.; Rakus, D. Muscle FBPase is targeted to nucleus by its 203KKKGK207 sequence (2009), Proteins, 77, 262-267.
[Hebeisen 2011] Hebeisen, P.; Haap, W.; Kuhn, B.; Mohr, P.; Wessel, H.P.; Zutter, U.; Kirchner, S.; Ruf, A.; Benz, J.; Joseph, C.; Alvarez-Sanchez, R.; Gubler, M.; Schott, B.; Benardeau, A.; Tozzo, E.; Kitas, E. Orally active aminopyridines as inhibitors of tetrameric fructose-1,6-bisphosphatase (2011), Bioorg. Med. Chem. Lett., 21, 3237-3242.
[Dang 2010] Dang, Q.; Kasibhatla, S.R.; Xiao, W.; Liu, Y.; Dare, J.; Taplin, F.; Reddy, K.R.; Scarlato, G.R.; Gibson, T.; van Poelje, P.D.; Potter, S.C.; Erion, M.D. Fructose-1,6-bisphosphatase Inhibitors. 2. Design, synthesis, and structure-activity relationship of a series of phosphonic acid containing benzimidazoles that function as 5-adenosinemonophosphate (AMP) mimics (2010), J. Med. Chem., 53, 441-451.
[Dang 2011] Dang, Q.; Liu, Y.; Cashion, D.K.; Kasibhatla, S.R.; Jiang, T.; Taplin, F.; Jacintho, J.D.; Li, H.; Sun, Z.; Fan, Y.; Dare, J.; Tian, F.; Li, W.; Gibson, T.; Lemus, R.; van Poelje, P.D.; Potter, S.C.; Erion, M.D. Discovery of a series of phosphonic Acid-containing thiazoles and orally bioavailable diamide prodrugs that lower glucose in diabetic animals through inhibition of fructose-1,6-bisphosphatase (2011), J. Med. Chem., 54, 153-165.
[Gao 2013] Gao, Y.; Iancu, C.V.; Mukind, S.; Choe, J.Y.; Honzatko, R.B. Mechanism of displacement of a catalytically essential loop from the active site of mammalian fructose-1,6-bisphosphatase (2013), Biochemistry, 52, 5206-5216.
[Asenjo 2014] Asenjo, J.L.; Ludwig, H.C.; Droppelmann, C.A.; Carcamo, J.G.; Concha, I.I.; Yanez, A.J.; Cardenas, M.L.; Cornish-Bowden, A.; Slebe, J.C. Subunit interactions in pig-kidney fructose-1,6-bisphosphatase: binding of substrate induces a second class of site with lowered affinity and catalytic activity (2014), Biochim. Biophys. Acta, 1840, 1798-1807.
[Visinoni 2012] Visinoni, S.; Khalid, N.F.; Joannides, C.N.; Shulkes, A.; Yim, M.; Whitehead, J.; Tiganis, T.; Lamont, B.J.; Favaloro, J.M.; Proietto, J.; Andrikopoulos, S.; Fam, B.C. The role of liver fructose-1,6-bisphosphatase in regulating appetite and adiposity (2012), Diabetes, 61, 1122-1132.
[Pirog 2014] Pirog, M.; Gizak, A.; Rakus, D. Changes in quaternary structure of muscle fructose-1,6-bisphosphatase regulate affinity of the enzyme to mitochondria (2014), Int. J. Biochem. Cell Biol., 48, 55-59.
[Ruf 2016] Ruf, A.; Tetaz, T.; Schott, B.; Joseph, C.; Rudolph, M. Quadruple space-group ambiguity owing to rotational and translational noncrystallographic symmetry in human liver fructose-1,6-bisphosphatase (2016), Acta Crystallogr. Sect. D, 72, 1212-1224 .
[Barciszewski 2016] Barciszewski, J.; Wisniewski, J.; Kolodziejczyk, R.; Jaskolski, M.; Rakus, D.; Dzugaj, A. T-to-R switch of muscle fructose-1,6-bisphosphatase involves fundamental changes of secondary and quaternary structure (2016), Acta Crystallogr. Sect. D, 72, 536-550 .
[Li 2016] Li, K.; Ying, M.; Feng, D.; Du, J.; Chen, S.; Dan, B.; Wang, C.; Wang, Y. Fructose-1,6-bisphosphatase is a novel regulator of Wnt/beta-catenin pathway in breast cancer (2016), Biomed. Pharmacother., 84, 1144-1149 .
[Topaz 2019a] Topaz, G.R.; Epiter-Smith, V.; Robolo, C.; Emad, M.; Ford, V.; Daley, J.; Byron, J.; Stieglitz, K.A. Characterization of recombinant fructose 1,6-bisphosphatase (FBPase) gene mutations evidence of inhibition/activation of FBPase protein by gene mutation (2019), Biosci. Rep., 39, BSR20180960.
[Bie 2015] Bie, J.; Liu, S.; Li, Z.; Mu, Y.; Xu, B.; Shen, Z. Discovery of novel indole derivatives as allosteric inhibitors of fructose-1,6-bisphosphatase (2015), Eur. J. Med. Chem., 90, 394-405 .
[Han 2016] Han, X.; Huang, Y.; Zhang, R.; Xiao, S.; Zhu, S.; Qin, N.; Hong, Z.; Wei, L.; Feng, J.; Ren, Y.; Feng, L.; Wan, J. New insight into the binding modes of TNP-AMP to human liver fructose-1,6-bisphosphatase (2016), Spectrochim. Acta A. Mol. Biomol. Spectrosc., 165, 155-160 .
[Topaz 2019b] Topaz, G.R.; Epiter-Smith, V.; Robolo, C.; Emad, M.; Ford, V.; Daley, J.; Byron, J.; Stieglitz, K.A. Characterization of recombinant fructose 1,6-bisphosphatase (FBPase) gene mutations evidence of inhibition/activation of FBPase protein by gene mutation (2019), Biosci. Rep., 39, BSR20180960 .